The Oms28 Porin (Oms28P) Family (TC 1.B.52)

Transporter Classification Database family. Class 1: Channels/Pores; subclass 1.B: β-Barrel Porins.

Skare et al. (1996) described porin activity with single-channel conductances of 0.6 nS in 1 M KCI. Oms28 is a 257-amino-acid precursor protein with a putative 24-amino-acid leader peptidase I signal sequence. Processed Oms28 yielded a mature protein with a predicted molecular mass of 25,363 Da. When overproduced in Escherichia coli, the Oms28 porin fractionated in the outer membrane. Sodium dodecyl sulfate-polyacrylamide gel-purified recombinant Oms28 from E. coli retained functional activity as demonstrated by an average single-channel conductance of 1.1 nS in the planar lipid bilayer assay, confirming that Oms28 is a B. burgdorferi porin (Skare et al., 1996). The porin function of Oms28 (Bba74) has been questioned (Mulay et al. 2007). Regulation of its synthesis has been studied (Mulay et al. 2009). Much of the Oms28 sequence shows similarity with C-terminal regions of methylated chemotaxis proteins of bacteria.

The generalized reaction proposed to be catalyzed by Oms28 is:

small molecules (out) small moleules (in)